perfluorohexanoic acid
Danio rerio, Comparative Toxicogenomics Database, MeSH C479228

Perfluorohexanoic acid results in increased expression of mRNA:
- ap1s1, bdnf, tgfb1a (PMID 30669116)

Perfluorohexanoic acid results in decreased expression of mRNA:
- slco2b1 (PMID 30669116)

Interactions in context:
- [3,4,5,3',4'-pentachlorobiphenyl co-treated with perfluorohexanoic acid co-treated with perfluorooctane sulfonic acid] results in decreased expression of ACAA2 mRNA (PMID 28283292)
- [perfluorooctane sulfonic acid co-treated with perfluorohexanoic acid] inhibits the reaction [3,4,5,3',4'-pentachlorobiphenyl results in increased expression of CYP1A mRNA] (PMID 28283292)
- [3,4,5,3',4'-pentachlorobiphenyl co-treated with perfluorohexanoic acid co-treated with perfluorooctane sulfonic acid] results in increased expression of DNMT1 mRNA (PMID 28283292)
- [3,4,5,3',4'-pentachlorobiphenyl co-treated with perfluorohexanoic acid co-treated with perfluorooctane sulfonic acid] results in increased expression of GPX1A mRNA (PMID 28283292)
- [3,4,5,3',4'-pentachlorobiphenyl co-treated with perfluorohexanoic acid] results in increased expression of GPX1A mRNA (PMID 28283292)
- [3,4,5,3',4'-pentachlorobiphenyl co-treated with perfluorohexanoic acid co-treated with perfluorooctane sulfonic acid] results in decreased expression of OSBPL1A mRNA (PMID 28283292)

Effects on cell and tissue processes:
- perfluorohexanoic acid affects metabolic process, in Liver, Cell Line (PMID 27917506)
- perfluorohexanoic acid inhibits the reaction [[Tetradecanoylphorbol Acetate results in increased respiratory burst] which results in increased abundance of Reactive Oxygen Species], in Embryo, Nonmammalian (PMID 36788734)
